Organism: Mus musculus
Source: PhosphoSitePlus regulatory sites

Modified sites with a known effect (1):
- Y245 phosphorylation: EEEESNTyELNHTLS | domain PD-C2-AF1 | function: protein stabilization | PMID 24061476

Protein: Pou2af1 (POU domain, class 2, associating factor 1)
Protein type: Oncoprotein; Transcription, coactivator/corepressor
UniProt: Q64693
